Curated chemical-gene interactions, Comparative Toxicogenomics Database
Organism: Cydia pomonella

Interactions in context:
- PARA gene mutant form results in decreased susceptibility to the compound (PMID 15657957)

Compound: decamethrin (MeSH C017180)
